Relations of Homo sapiens PRRX2 in Comparative Toxicogenomics Database, through Pathway Commons
Pathway Commons computed the links between genes from records about chemicals. Many just mean that two genes share a chemical or a treatment in the cited papers.

PRRX2 has its expression controlled by INS [PMID 28628672].
PRRX2 is affected by 17beta-estradiol [PMID 15598610, 22574217]; 3-isobutyl-1-methyl-7H-xanthine [PMID 28628672]; 4,4'-sulfonyldiphenol [PMID 28628672]; Aflatoxin B2 alpha [PMID 30157460]; Resveratrol [PMID 23557933]; aldehyde [PMID 25014914]; all-trans-retinoic acid [PMID 23724009]; amosite asbestos [PMID 29626692]; benzo[a]pyrene [PMID 27901495, 30157460]; benzo[e]pyrene [PMID 30157460]; bis(2-ethylhexyl) phthalate [PMID 31163220]; bisphenol A [PMID 31601247]; butanal [PMID 26079696]; crocidolite asbestos [PMID 29626692]; cyclosporin A [PMID 27989131]; dexamethasone [PMID 25047013, 28628672]; fulvestrant [PMID 31601247]; indometacin [PMID 28628672]; methapyrilene [PMID 30157460]; pentanal [PMID 26079696]; propanal [PMID 26079696]; silicon dioxide [PMID 25895662]; sulforaphane [PMID 31838189]; valproic acid [PMID 21427059, 25979313, 29154799]; zoledronic acid [PMID 24714768].